N4-Acetyl-N4-hydroxy-1-aminopropane + N1-Citryl-N4-acetyl-N4-hydroxy-1-aminopropane + ATP <=> Schizokinen + Diphosphate + AMP
KEGG reaction R13596

Equation:
N4-Acetyl-N4-hydroxy-1-aminopropane + N1-Citryl-N4-acetyl-N4-hydroxy-1-aminopropane + ATP <=> Schizokinen + Diphosphate + AMP

Pathways:
Biosynthesis of various siderophores (map00975)
Metabolic pathways (map01100)
Biosynthesis of secondary metabolites (map01110)

Modules:
Schizokinen biosynthesis, glutamate => schizokinen (M01054)

Enzymes:
(EC 6.3.2.-)

Orthologs:
schizokinen synthase (rhbF, K28696)
